Pathway: L-tryptophan biosynthesis
Organism: Bacillus subtilis (strain 168)

Class: Amino-acid biosynthesis

Sub-pathway: L-tryptophan from chorismate
Step 1 of 5: Aminodeoxychorismate/anthranilate synthase component 2, gene pabA (BSU00750), UniProt P28819, EC 2.6.1.85, 4.1.3.27
  chorismate + L-glutamine = anthranilate + pyruvate + L-glutamate + H(+) [RHEA:21732]
  chorismate + L-glutamine = 4-amino-4-deoxychorismate + L-glutamate [RHEA:11672] PMID:2123867
Step 1 of 5: Anthranilate synthase component 1, gene trpE (BSU22680), UniProt P03963, EC 4.1.3.27
  chorismate + L-glutamine = anthranilate + pyruvate + L-glutamate + H(+) [RHEA:21732]
  Cofactors: Mg(2+)
  Regulation: Feedback inhibited by tryptophan.
  Function: Part of a heterotetrameric complex that catalyzes the two-step biosynthesis of anthranilate, an intermediate in the biosynthesis of L-tryptophan. In the first step, the glutamine-binding beta subunit (TrpG) of anthranilate synthase (AS) provides the glutamine amidotransferase activity which generates ammonia as a substrate that, along with chorismate, is used in the second step, catalyzed by the large alpha subunit of AS (TrpE) to produce anthranilate. In the absence of TrpG, TrpE can synthesize anthranilate directly from chorismate and high concentrations of ammonia (By similarity).
Step 2 of 5: Anthranilate phosphoribosyltransferase, gene trpD (BSU22670), UniProt P03947, EC 2.4.2.18
  N-(5-phospho-beta-D-ribosyl)anthranilate + diphosphate = 5-phospho-alpha-D-ribose 1-diphosphate + anthranilate [RHEA:11768]
  Cofactors: Mg(2+)
  Evidence for the pathway: by sequence model
Step 3 of 5: N-(5'-phosphoribosyl)anthranilate isomerase, gene trpF (BSU22650), UniProt P20167, EC 5.3.1.24
  N-(5-phospho-beta-D-ribosyl)anthranilate = 1-(2-carboxyphenylamino)-1-deoxy-D-ribulose 5-phosphate [RHEA:21540]
Step 4 of 5: Indole-3-glycerol phosphate synthase, gene trpC (BSU22660), UniProt P03964, EC 4.1.1.48
  1-(2-carboxyphenylamino)-1-deoxy-D-ribulose 5-phosphate + H(+) = (1S,2R)-1-C-(indol-3-yl)glycerol 3-phosphate + CO2 + H2O [RHEA:23476]
Step 5 of 5: Tryptophan synthase alpha chain, gene trpA (BSU22630), UniProt P07601, EC 4.2.1.20
  (1S,2R)-1-C-(indol-3-yl)glycerol 3-phosphate + L-serine = D-glyceraldehyde 3-phosphate + L-tryptophan + H2O [RHEA:10532]
  Evidence for the pathway: by sequence model
Step 5 of 5: Tryptophan synthase beta chain, gene trpB (BSU22640), UniProt P07600, EC 4.2.1.20
  (1S,2R)-1-C-(indol-3-yl)glycerol 3-phosphate + L-serine = D-glyceraldehyde 3-phosphate + L-tryptophan + H2O [RHEA:10532]
  Cofactors: pyridoxal 5'-phosphate
  Function: The beta subunit is responsible for the synthesis of L-tryptophan from indole and L-serine.
